RNF125
Type: protein
Organism: Homo sapiens
Identifier: Q96EQ8
Protein name: E3 ubiquitin-protein ligase RNF125

Curated causal relations that act on it:
- Ub:E2 (complex: E2 conjugating enzyme, Ubiquitin) up-regulates the activity of RNF125 by ubiquitination.
  Evidence (PMID 34199813; Homo sapiens): The ubiquitination process is mediated sequentially by three classes of enzymes consisting of a Ub-activating enzyme E1, a Ub-conjugating enzyme E2, and a Ub ligase E3. Ub is first activated by E1 in an adenosine 5′-triphosphate (ATP)-dependent manner t